Reaction: 3,3',5-triiodo-L-thyronine sulfate [side 1] = 3,3',5-triiodo-L-thyronine sulfate [side 2]
Mass and charge balanced. Transport between compartments.
Compounds:
- 3,3',5-triiodo-L-thyronine sulfate (MNXM730897; chebi:176511), C15H11I3NO7S, charge -1, SMILES [NH3+][C@@H](CC1=CC(I)=C(OC2=CC=C(OS(=O)(=O)[O-])C(I)=C2)C(I)=C1)C(=O)[O-]

The same reaction in each source database:
- BiGG: Triiodothyronine sulfate [model boundary] = Triiodothyronine sulfate [extracellular]
- BiGG: Triiodothyronine sulfate [extracellular] = Triiodothyronine sulfate [cytosol]
- VMH: Triiodothyronine sulfate [cytosol] => Triiodothyronine sulfate [extracellular]

Names: Triiodothyronine sulfate exchange; Triiodothyronine sulfate transport (diffusion)

Source identifiers: BiGG EX_triodthysuf_e, BiGG TRIODTHYSUFt, VMH TRIODTHYSUFt
MetaNetX MNXR104936
